Automatic matches of the figure's words to Homo sapiens gene names (unchecked): PTEN, BDNF, PDCD4, DDIT4, TSC1, TSC2, RHEB

Caption: A large number of miRNAs display tumor suppressive activity by directly targeting mTOR and/or upstream positive regulators of mTOR.
Paper: Emerging Role of MicroRNAs in mTOR Signaling. Yanjie Zhang, et al. Cell Mol Life Sci. ;74(14):2613-2625. PMC5482757, Fig. 2
Pathway figure: Emerging Role of MicroRNAs in mTOR Signaling
